Lornoxicam Action Pathway
Source: PathBank, through Pathway Commons. Organism: Homo sapiens.
Pathway Commons derived these pairs by rule from the database's reactions. Any PMIDs belong to those reactions, and may not test the pair.

Binary relations derived from the pathway's reactions:
ALOX15 catalyses a step that precedes the step catalysed by GPX1 [PMID 1662607, 2217179, 2318885, 2377602, 2501828, 6816802 and 6 more].
ALOX5 catalyses a step that precedes the step catalysed by GPX1 [PMID 3006030, 3118366, 3164719, 6816802, 8428933, 10549853 and 3 more]; LTA4H [PMID 1897988, 2995393, 3006030, 3118366, 3164719, 6322165 and 13 more].
PLA2G4B catalyses a step that precedes the step catalysed by ALOX12, ALOX15, ALOX15B, ALOX5.
PTGDS catalyses a step that precedes the step catalysed by AKR1C3 [PMID 8093029].
PTGS1 catalyses a step that precedes the step catalysed by PTGES [PMID 1907252, 10922363, 11847219, 14511332]; PTGIS [PMID 1380156, 1907252, 2120373, 2491846, 4514999, 7947975 and 4 more]; PTGS2 [PMID 1380156, 4514999, 4521806, 4776443, 7947975, 9139685 and 9 more]; TBXAS1 [PMID 945611, 1380156, 1907252, 4514999, 7925341, 7947975 and 4 more].
PTGS2 catalyses a step that precedes the step catalysed by PTGES [PMID 1907252, 10922363, 11847219, 14511332, 16373578]; PTGIS [PMID 1380156, 1907252, 2120373, 2491846, 4514999, 7947975 and 5 more]; PTGS1 [PMID 1380156, 4514999, 4521806, 4776443, 7947975, 9139685]; TBXAS1 [PMID 945611, 1380156, 4514999, 7925341, 7947975, 9139685 and 4 more].
5-HPETE is consumed under control of ALOX5, GPX1.
Each of Lecithin, PC(14:0/20:4(5Z,8Z,11Z,14Z)), 1-myristoyl-sn-glycero-3-phosphocholine is consumed under control of PLA2G4B.
11,12-EET is consumed under control of EPHX2.
dioxygen is consumed under control of CYP2U1, CYP4A11, CYP4F8.
prostaglandin E2 is consumed under control of CBR1 [PMID 7005231, 18493841].
prostaglandin H2 is consumed under control of PRXL2B [PMID 18006499, 20950588]; PTGDS [PMID 20667974]; PTGES [PMID 10922363, 12835322, 18682561]; PTGIS [PMID 15115769, 17641676]; TBXAS1 [PMID 7925341, 11297515, 11465543, 18264100].
prostaglandin D2 is consumed under control of AKR1C3 [PMID 3862115, 15047184, 19010312, 19997560, 20036328].
15(S)-HPETE is consumed under control of CYP2C8; GPX1 [PMID 2501828].
leukotriene B4 is consumed under control of CYP4F2 [PMID 9539102, 9799565].
leukotriene A4 is consumed under control of LTA4H [PMID 2995393, 6490615]; LTC4S [PMID 7937884, 8052639].
arachidonic acid is consumed under control of ALOX12B [PMID 30258081]; ALOX12 [PMID 17027136]; ALOX15B, CYP2E1, CYP2J2, CYP2U1, CYP4F8, PLA2G4B; ALOX15 [PMID 8305483, 23872364]; ALOX5 [PMID 18295198, 18951527, 30258081]; CYP2B6, CYP2C8 [PMID 12675279]; CYP4A11, CYP4F3 [PMID 30259074]; PTGS1 [PMID 9266823, 10718109, 12538810, 12545150, 16141368, 20933508]; PTGS2 [PMID 8621535, 9266823, 10718109, 12538810, 18297109, 21857970 and 1 more].
glutathione is consumed under control of GPX1 [PMID 10833429, 10919671, 12398934, 12829378, 23152058, 25047527]; LTC4S.
leukotriene C4 is consumed under control of GGT1 [PMID 6122208, 21447318].
prostaglandin G2 is consumed under control of PTGS1, PTGS2 [PMID 1380156, 4514999, 7947975, 9139685].
Each of 11H-14,15-EETA, 15H-11,12-EETA is consumed under control of CYP2C8.
Each of 14,15-EET, 5,6-EET, 8,9-EET is consumed under control of EPHX2 [PMID 12468260, 15096040].
5-HPETE is used to produce 5(S)-HETE, glutathione disulfide, leukotriene A4.
Each of Lecithin, PC(14:0/20:4(5Z,8Z,11Z,14Z)) is used to produce 1-myristoyl-sn-glycero-3-phosphocholine, arachidonic acid.
11,12-EET is used to produce (5Z,8Z,14Z)-11,12-dihydroxyicosatrienoic acid.
dioxygen is used to produce 20-HETE, water.
prostaglandin E2 is used to produce prostaglandin F2alpha [PMID 7005231, 18493841]; prostaglandin A2 [PMID 2717650, 5903721].
prostaglandin I2 is used to produce 6-oxoprostaglandin F1alpha [PMID 15115769].
prostaglandin H2 is used to produce prostaglandin E2 [PMID 10922363, 12835322, 18682561]; prostaglandin I2 [PMID 15115769, 17641676]; prostaglandin F2alpha [PMID 10622721, 14979715, 16475787, 18006499, 20950588]; prostaglandin D2 [PMID 11672424, 12627223, 20667974]; thromboxane A2 [PMID 7925341, 11465543].
prostaglandin D2 is used to produce prostaglandin J2 [PMID 11907120]; 11-epi-prostaglandin F2alpha [PMID 3862115, 15047184].
12(S)-HPETE is used to produce 12(S)-HETE [PMID 6816802, 8428933, 11115402]; 12-oxo-ETE.
thromboxane A2 is used to produce thromboxane B2 [PMID 1059088, 11297515].
15(S)-HPETE is used to produce 15(S)-HETE [PMID 2501828]; 11H-14,15-EETA, 15H-11,12-EETA, 5,6-Ep-15S-HETE, glutathione disulfide.
20-hydroxy-leukotriene B4 is used to produce 20-hydroxy-20-oxoleukotriene B4.
leukotriene B4 is used to produce 20-hydroxy-leukotriene B4 [PMID 9539102, 9799565]; 12-dehydro-leukotriene B4 [PMID 8394361, 8576264, 9461497].
leukotriene A4 is used to produce leukotriene B4 [PMID 2995393, 6490615]; leukotriene C4 [PMID 7937884, 8052639].
arachidonic acid is used to produce 11,12-EET, 12(R)-HPETE, 12(S)-HPETE, 14,15-EET, 15(S)-HPETE, 16(R)-HETE, 19(S)-HETE, 20-HETE, 5,6-EET, 5-HPETE, 8(S)-HPETE, 8,9-EET, 8beta-prostane, Lecithin, PC(14:0/20:4(5Z,8Z,11Z,14Z)), prostaglandin G2, water.
glutathione is used to produce 15(S)-HETE, 5(S)-HETE, glutathione disulfide, leukotriene C4.
leukotriene C4 is used to produce L-glutamic acid; leukotriene D4 [PMID 6122208, 21447318].
prostaglandin J2 is used to produce 13,14-dihydro-Delta(12)-prostaglandin J2 [PMID 11907120].
prostaglandin C2 is used to produce prostaglandin B2 [PMID 234423, 11301410].
prostaglandin G2 is used to produce prostaglandin H2 [PMID 1380156, 4514999, 7947975, 9139685].
prostaglandin A2 is used to produce prostaglandin C2 [PMID 234423, 11301410].
13,14-dihydro-Delta(12)-prostaglandin J2 is used to produce 15-deoxy-Delta(12,14)-prostaglandin J2 [PMID 11907120].
6-oxoprostaglandin F1alpha is used to produce 6-oxoprostaglandin E1.
5(S)-HETE is used to produce 5-oxo-ETE [PMID 1326548].
thromboxane B2 is used to produce 11-dehydro-thromboxane B2 [PMID 3461463, 3823488, 8200461].
8beta-prostane is used to produce 2,3-dinor-8-epi-prostaglandin F1alpha, 2,3-dinor-8-epi-prostaglandin F2alpha.
11H-14,15-EETA is used to produce 11,14,15-trihydroxy-(5Z,8Z,12E)-icosatrienoic acid.
12(R)-HPETE is used to produce 12(R)-HETE [PMID 6816802, 8428933, 11115402].
14,15-EET is used to produce (5Z,8Z,11Z)-14,15-dihydroxyicosatrienoic acid [PMID 12468260, 15096040].
15H-11,12-EETA is used to produce 11,12,15-THETA.
5,6-EET is used to produce 5,6-DHET [PMID 12468260, 15096040].
8(S)-HPETE is used to produce 8(S)-HETE.
8,9-EET is used to produce (5Z,11Z,14Z)-8,9-dihydroxyicosatrienoic acid [PMID 12468260, 15096040].
5,6-Ep-15S-HETE is used to produce leukotriene A4.
1-myristoyl-sn-glycero-3-phosphocholine is used to produce Lecithin, PC(14:0/20:4(5Z,8Z,11Z,14Z)).
AKR1C3 controls production of 11-epi-prostaglandin F2alpha [PMID 3862115, 15047184].
ALOX12 controls production of 12(S)-HPETE [PMID 2217179, 2318885, 2377602, 8334154].
ALOX12B controls production of 12(R)-HPETE [PMID 9618483].
ALOX15 controls production of 15(S)-HPETE [PMID 1662607, 8334154, 11839751, 17662651, 18570379].
ALOX15B controls production of 8(S)-HPETE.
ALOX5 controls production of 5-HPETE; leukotriene A4 [PMID 3006030, 3118366, 3164719].
CBR1 controls production of prostaglandin F2alpha [PMID 7005231, 18493841].
CYP2B6 controls production of 11,12-EET [PMID 8651708]; 14,15-EET, 5,6-EET, 8,9-EET [PMID 8631948, 8651708, 8913342, 11451964].
CYP2C8 controls production of 11,12,15-THETA, 11,14,15-trihydroxy-(5Z,8Z,12E)-icosatrienoic acid, 11H-14,15-EETA, 15H-11,12-EETA, 16(R)-HETE.
Each of CYP2E1, CYP2J2 controls production of 19(S)-HETE.
CYP2U1 controls production of 19(S)-HETE, water; 20-HETE [PMID 9618440, 12432928, 14660610, 15258110, 15611369].
CYP4A11 controls production of water; 20-HETE [PMID 9618440, 12432928, 14660610, 15258110, 15611369, 30259074].
CYP4F2 controls production of 20-hydroxy-leukotriene B4 [PMID 9539102, 9799565].
CYP4F3 controls production of 20-HETE [PMID 30259074].
CYP4F8 controls production of 20-HETE, water.
EPHX2 controls production of (5Z,11Z,14Z)-8,9-dihydroxyicosatrienoic acid, (5Z,8Z,11Z)-14,15-dihydroxyicosatrienoic acid, (5Z,8Z,14Z)-11,12-dihydroxyicosatrienoic acid, 5,6-DHET [PMID 12468260, 15096040].
GGT1 controls production of L-glutamic acid; leukotriene D4 [PMID 6122208, 21447318].
GPX1 controls production of 15(S)-HETE [PMID 2501828]; glutathione disulfide; 5(S)-HETE [PMID 6816802, 8428933, 10549853, 11115402].
LTA4H controls production of leukotriene B4 [PMID 2827578, 2995393, 6490615, 17371808, 20840853].
LTC4S controls production of leukotriene C4 [PMID 7937884, 8052639, 10666225].
PLA2G4B controls production of 1-myristoyl-sn-glycero-3-phosphocholine, Lecithin, PC(14:0/20:4(5Z,8Z,11Z,14Z)), arachidonic acid.
PRXL2B controls production of prostaglandin F2alpha [PMID 18006499, 20950588].
PTGDS controls production of prostaglandin D2 [PMID 20667974].
PTGES controls production of prostaglandin E2 [PMID 10922363, 12835322, 17369862, 18682561, 19428335, 20042640].
PTGIS controls production of prostaglandin I2 [PMID 15115769, 17641676].
Each of PTGS1, PTGS2 controls production of prostaglandin H2 [PMID 1380156, 4514999, 7947975, 9139685]; prostaglandin G2 [PMID 4521806, 4776443].
TBXAS1 controls production of thromboxane A2 [PMID 7925341, 11465543].
Each of 5-HPETE, 15(S)-HPETE, leukotriene A4 reacts with glutathione.
dioxygen reacts with arachidonic acid.
arachidonic acid reacts with 1-myristoyl-sn-glycero-3-phosphocholine.

Genes (29): AKR1C3, ALOX12, ALOX12B, ALOX15, ALOX15B, ALOX5, CBR1, CYP2B6, CYP2C8, CYP2E1, CYP2J2, CYP2U1, CYP4A11, CYP4F2, CYP4F3, CYP4F8, EPHX2, GGT1, GPX1, LTA4H, LTC4S, PLA2G4B, PRXL2B, PTGDS, PTGES, PTGIS, PTGS1, PTGS2, TBXAS1
Small molecules (65): (5Z,11Z,14Z)-8,9-dihydroxyicosatrienoic acid; (5Z,8Z,11Z)-14,15-dihydroxyicosatrienoic acid; (5Z,8Z,14Z)-11,12-dihydroxyicosatrienoic acid; 1-myristoyl-sn-glycero-3-phosphocholine; 11,12,15-THETA; 11,12-EET; 11,14,15-trihydroxy-(5Z,8Z,12E)-icosatrienoic acid; 11-dehydro-thromboxane B2; 11-epi-prostaglandin F2alpha; 11H-14,15-EETA; 12(R)-HETE; 12(R)-HPETE; 12(S)-HETE; 12(S)-HPETE; 12-dehydro-leukotriene B4; 12-oxo-ETE; 13,14-dihydro-Delta(12)-prostaglandin J2; 14,15-EET; 15(S)-HETE; 15(S)-HPETE; 15-deoxy-Delta(12,14)-prostaglandin J2; 15H-11,12-EETA; 16(R)-HETE; 19(S)-HETE; 2,3-dinor-8-epi-prostaglandin F1alpha; 2,3-dinor-8-epi-prostaglandin F2alpha; 20-HETE; 20-hydroxy-20-oxoleukotriene B4; 20-hydroxy-leukotriene B4; 5(S)-HETE; 5,6-DHET; 5,6-EET; 5,6-Ep-15S-HETE; 5-HPETE; 5-oxo-ETE; 6-oxoprostaglandin E1; 6-oxoprostaglandin F1alpha; 8(S)-HETE; 8(S)-HPETE; 8,9-EET; 8beta-prostane; L-glutamic acid; Lecithin; PC(14:0/20:4(5Z,8Z,11Z,14Z)); arachidonic acid; dioxygen; glutathione; glutathione disulfide; leukotriene A4; leukotriene B4; leukotriene C4; leukotriene D4; prostaglandin A2; prostaglandin B2; prostaglandin C2; prostaglandin D2; prostaglandin E2; prostaglandin F2alpha; prostaglandin G2; prostaglandin H2; prostaglandin I2; prostaglandin J2; thromboxane A2; thromboxane B2; water